Organism: Acinetobacter baumannii (strain ATCC 17978 / DSM 105126 / CIP 53.77 / LMG 1025 / NCDC KC755 / 5377)

Member: Fructose-1,6-bisphosphatase class 1, gene fbp (A1S_2596), UniProt A3M7W9, EC 3.1.3.11
  beta-D-fructose 1,6-bisphosphate + H2O = beta-D-fructose 6-phosphate + phosphate [RHEA:11064]
  Cofactors: Mg(2+)
  Location: Cytoplasm
  Evidence for the pathway: by sequence model
Member: Phosphoenolpyruvate carboxykinase [GTP], gene pckG (A1S_2668), UniProt A3M840, EC 4.1.1.32
  oxaloacetate + GTP = phosphoenolpyruvate + GDP + CO2 [RHEA:10388]
  Cofactors: Mn(2+)
  Location: Cytoplasm
  Evidence for the pathway: by sequence model
Member: Glucose-6-phosphate isomerase, gene pgi (A1S_0064), UniProt A3M0W5, EC 5.3.1.9
  alpha-D-glucose 6-phosphate = beta-D-fructose 6-phosphate [RHEA:11816]
  Location: Cytoplasm
  Evidence for the pathway: by sequence model
Member: Triosephosphate isomerase, gene tpiA (A1S_0330), UniProt A3M1K0, EC 5.3.1.1
  D-glyceraldehyde 3-phosphate = dihydroxyacetone phosphate [RHEA:18585]
  Location: Cytoplasm
  Function: Involved in the gluconeogenesis. Catalyzes stereospecifically the conversion of dihydroxyacetone phosphate (DHAP) to D-glyceraldehyde-3-phosphate (G3P).
  Evidence for the pathway: by sequence model

Pathway: gluconeogenesis (carbohydrate biosynthesis) in Acinetobacter baumannii (strain ATCC 17978 / DSM 105126 / CIP 53.77 / LMG 1025 / NCDC KC755 / 5377).
